A compound

[Properties]
- Formula: CH4Se
- Exact mass: 95.9478
- Mol weight: 95.01

[Reactions]
- L-Selenomethionine + H2O <=> this compound + Ammonia + 2-Oxobutanoate (R04770, EC 4.4.1.1, 4.4.1.11)
- Se-Methyl-L-selenocysteine + H2O <=> Pyruvate + Ammonia + this compound (R09366, EC 4.4.1.1, 4.4.1.13)
- S-Adenosyl-L-methionine + this compound <=> S-Adenosyl-L-homocysteine + Dimethyl selenide (R09369, EC 2.1.1.-)
- S-Adenosyl-L-methionine + Hydrogen selenide <=> S-Adenosyl-L-homocysteine + this compound (R09371, EC 2.1.1.-)
- 2 NADPH + 2 H+ + Methylselenic acid <=> 2 NADP+ + 2 H2O + this compound (R09372, EC 1.8.1.9)

[Pathways]
- Selenocompound metabolism (map00450)
- Metabolic pathways (map01100)

The compound described above: Methaneselenol
KEGG compound C05703
Also called: Methylselenol

[Cross-references]
- CAS: 6486-05-1
- PubChem: 8010
- ChEBI: 64685
- J-GLOBAL: J151.317F
